stage 0 sporulation regulatory protein
KEGG ortholog K06376
Symbol: spo0E

Functional classification
  KEGG Orthology (KO) > Not Included in Pathway or Brite > Unclassified: signaling and cellular processes > Cell growth

Genes in model organisms
  Bacillus subtilis subsp. subtilis 168: spo0E

References
  Le AT and Schumann W. The Spo0E phosphatase of Bacillus subtilis is a substrate of the FtsH metalloprotease. Microbiology 155:1122-32 (2009) PMID:19332814
